Laminin-211 complex
Organism: Homo sapiens
Complex Portal accession: CPX-1771
Also called: LM-211; Laminin-2 complex; Merosin
Assembly: Heterotrimer.

Major component of basment membranes which binds to cells via a high affinity, cell-surface receptor. Role in the attachment, migration and organization of cells into tissues during embryonic development by interacting with other extracellular matrix components. Promotes basement membrane assembly and peripheral myelinogenesis.

Properties: Complex glycoprotein, consisting of three different polypeptide chains (alpha, beta, gamma), which are bound to each other by disulfide bonds into a cross-shaped molecule comprising one long and three short arms with globules at each end.

Gene Ontology: laminin-2 complex (GO:0005607); extracellular matrix structural constituent (GO:0005201); regulation of cell migration (GO:0030334); regulation of embryonic development (GO:0045995); regulation of cell adhesion (GO:0030155)

Components:
- LAMB1 (Laminin subunit beta-1, UniProt P07942), 1 copy
- LAMC1 (Laminin subunit gamma-1, UniProt P11047), 1 copy
- LAMA2 (Laminin subunit alpha-2, UniProt P24043), 1 copy

Reactome: R-HSA-216003
hu.MAP: huMAP3_01175.1
Evidence: biological system reconstruction evidence based on inference from background scientific knowledge used in manual assertion (ECO:0005547)
References: PMID 17453709